N,N-Dimethylaniline N-oxide (cpd00872) in ModelSEED biochemistry

formula C8H11NO, charge 0, mass 137.0; SMILES C[N+](C)([O-])c1ccccc1; InChIKey LKQUDAOAMBKKQW-UHFFFAOYSA-N

Synonyms: N,N-dimethylaniline-N-oxide; dimethyl(phenyl)amine oxide; dimethylaniline N-oxide; nn-dimethylaniline-n-oxide

KEGG C01183; MetaCyc NN-DIMETHYLANILINE-N-OXIDE; ChEBI 17735

Formed in:
- NADPH + O2 + H+ + N,N-Dimethylaniline => H2O + NADP + N,N-Dimethylaniline N-oxide (rxn02398, EC 1.14.13.8)
- NADPH + O2 + N,N-Dimethylaniline <=> NADP + N,N-Dimethylaniline N-oxide (rxn30560, EC 1.14.13.8-)
Consumed in:
- N,N-Dimethylaniline N-oxide => Formaldehyde + N-Methylaniline (rxn02399, EC 4.1.2.24)